MNXR123385: reaction in the MetaNetX namespace

Reaction: an N6-L-threonylcarbamoyladenine37 in tRNA (MNXM147219) + ATP (MNXM3) = a cyclic N6-L-threonylcarbamoyladenosine 37 in tRNA (MNXM149005) + ADP (MNXM40333) + phosphate (MNXM9)
Mass and charge balanced.

The same reaction in each source database:
- MetaCyc RXN0-7115: an N6-L-threonylcarbamoyladenine37 in tRNA + ATP => a cyclic N6-L-threonylcarbamoyladenosine 37 in tRNA + ADP + phosphate
- ModelSEED rxn48542: ATP + N6-L-threonylcarbamoyladenine37-tRNAs = ADP + Phosphate + Cyclic-N6-threonylcarbamoyl-A37-tRNAs
